Simon2019 - NIK-dependent p100 processing into p52 and IkBd degradation, Michaelis-Menten, SBML 2v4 (BioModels BIOMD0000000869)

Organism: Homo sapiens
Publication: PMID 31048505, doi:10.1073/pnas.1816000116

This model represents NIK-dependent p100 processing into p52 and NIK-dependent IkBd degradation with Michaelis-Menten kinetics. Compare this Michaelis-Menten representation to the mass action model in which the dose-response to increasing p100 mRNA is no longer monotonic due to substrate complex competition.
Publication: Substrate complex competition is a regulatory motif that allows NFκB RelA to license but not amplify NFκB RelB | Simon Mitchell, Alexander Hoffmann | Proceedings of the National Academy of Sciences of the United States of America , 4/ 2019 , DOI: 10.1073/pnas.1816000116 | Institute for Quantitative and Computational Biosciences, University of California, Los Angeles, CA 90095 | Signaling pathways often share molecular components, tying the activity of one pathway to the functioning of another. In the NFκB signaling system, distinct kinases mediate inflammatory and developmental signaling via RelA and RelB, respectively. Although the substrates of the developmental, so-called noncanonical, pathway are induced by inflammatory/canonical signaling, crosstalk is limited. Through dynamical systems modeling, we identified the underlying regulatory mechanism. We found that as the substrate of the noncanonical kinase NIK, the nfkb2 gene product p100, transitions from a monomer to a multimeric complex, it may compete with and inhibit p100 processing to the active p52. Although multimeric complexes of p100 (IκBδ) are known to inhibit preexisting RelA:p50 through sequestration, here we report that p100 complexes can inhibit the enzymatic formation of RelB:p52. We show that the dose–response systems properties of this complex substrate competition motif are poorly accounted for by standard Michaelis–Menten kinetics, but require more detailed mass action formulations. In sum, although tonic inflammatory signaling is required for adequate expression of the noncanonical pathway precursors, the substrate complex competition motif identified here can prevent amplification of the active RelB:p52 dimer in elevated inflammatory conditions to ensure reliable RelB-dependent developmental signaling independent of inflammatory context.

Compartments: compartment (size 1)

Species
- p100t: initial 2.5; fixed; Ensembl ENSG00000077150
- p100: initial 0; UniProt Q00653 NFKB2
- p52: initial 0; UniProt Q00653 NFKB2
- NIK: initial 10; UniProt Q99558 MAP3K14
- IkBd: initial 0; UniProt Q00653 NFKB2

Reactions
1. p100 mRNA Expressions: p100t => p100
   rate = compartment * k1 * p100t
   with k1 = 0.2
   NCIT:C18888
2. p100 processing: p100 => p52
   modifier: NIK (raises the rate)
   rate = compartment * MM_Kcat_1(Km, NIK, kcat, p100)
   with Km = 10, kcat = 0.05
   GO:0006397
3. p52 degradation: p52 => (nothing)
   rate = compartment * k1 * p52
   with k1 = 0.00038
   NCIT:C61559
4. p100 degradation: p100 => (nothing)
   rate = compartment * k1 * p100
   with k1 = 0.00038
   NCIT:C61559
5. p100 dimerization: 2 p100 <=> IkBd
   rate = compartment * (k1 * p100^2 - k2 * IkBd)
   with k1 = 1.6e-05, k2 = 0.00024
   NCIT:C97201
6. IkBd degradation: IkBd => (nothing)
   rate = compartment * k1 * IkBd
   with k1 = 0.00038
   NCIT:C61559
7. IkBd degradation by NIK: IkBd => (nothing)
   modifier: NIK (raises the rate)
   rate = compartment * MM_Kcat_2(IkBd, Km, NIK, kcat)
   with Km = 10, kcat = 0.05
   NCIT:C61559

Rules and equations
- p52_uM = p52 / 1000
- IkBd_uM = IkBd / 1000

Functions
- MM_Kcat_1(Km, NIK, kcat, p100) = NIK * kcat * p100 / (Km + p100)
- MM_Kcat_2(IkBd, Km, NIK, kcat) = NIK * kcat * IkBd / (Km + IkBd)